Lapatinib
Rattus norvegicus, Comparative Toxicogenomics Database, MeSH D000077341

Effects on cell and tissue processes:
- Lapatinib results in increased activation of cysteine-type endopeptidase activity involved in apoptotic process, in Hepatocytes, Cells, Cultured (PMID 29655783)
- Lapatinib results in decreased ATP biosynthetic process, in Hepatocytes, Cells, Cultured (PMID 29655783)
